Signalling of the PI3K/AKT/mTOR pathway and relevant drugs that target each of the components of the pathway
The biology behind PI3K inhibition in chronic lymphocytic leukaemia. Valentín Ortiz-Maldonado, et al. Ther Adv Hematol. 2015 Feb;6(1):25-36. PMC4298491, F3

Signalling of the PI3K/AKT/mTOR pathway and relevant drugs that target each of the components of the pathway. PI3K generates the lipid messenger PIP3, which mediates activation of several protein kinases, including AKT. AKT stimulates glycolysis and drives tumour cells to consume glucose and also promotes survival and cell-cycle progression. Protein synthesis, cell growth and proliferation, and metabolic functions downstream of AKT are regulated by the mTORC1 axis. Negative regulation of this pathway is conferred by PTEN, which cleave a phosphate group in PIP3. Abbreviations: GFR, growth factor receptor; EGFR, epidermal growth factor receptor; HER2, human epidermal growth factor receptor 2; BCR, B-cell receptor; mTORC, mammalian target of rapamycin complex; PIP2, phosphoinositide (4,5)-biphosphate; PIP3, phosphoinositide (3,4,5)-triphosphate; PTEN, phosphatase and tensin homologue; PI3K, phosphoinositide 3′-kinase.

Automatic matches of the figure's words to Homo sapiens gene names (unchecked): EGFR, BCR, PTEN
